Reaction: Gibberellin A4 + CO2 + succinate = Gibberellin A9 + 2-oxoglutarate + O2
Mass and charge balanced.
Compounds:
- Gibberellin A4 (MNXM1364183; keggC:C11864), C19H24O5, charge 0, SMILES C=C1C[C@]23C[C@H]1CC[C@H]2[C@@]12CC[C@H](O)[C@](C)(C(=O)O1)[C@H]2[C@@H]3C(=O)O
- CO2 (MNXM13; chebi:16526), CO2, charge 0, SMILES O=C=O
- succinate (MNXM25; chebi:30031), C4H4O4, charge -2, SMILES O=C([O-])CCC(=O)[O-]
- Gibberellin A9 (MNXM1364193; keggC:C11863), C19H24O4, charge 0, SMILES C=C1C[C@]23C[C@H]1CC[C@H]2[C@@]12CCC[C@](C)(C(=O)O1)[C@H]2[C@@H]3C(=O)O
- 2-oxoglutarate (MNXM1368744; chebi:16810), C5H4O5, charge -2, SMILES O=C([O-])CCC(=O)C(=O)[O-]
- O2 (MNXM735438; chebi:15379), O2, charge 0, SMILES O=O

The same reaction in each source database:
- KEGG: Gibberellin A9 + 2-Oxoglutarate + Oxygen <=> Gibberellin A4 + Succinate + CO2
- MetaCyc: gibberellin A9 + 2-oxoglutarate + dioxygen => gibberellin A4 + succinate + CO2
- ModelSEED: O2 + 2-Oxoglutarate + Gibberellin A9 = CO2 + Succinate + Gibberellin A4

Names: (gibberellin-20),2-oxoglutarate:oxygen oxidoreductase (3beta-hydroxylating); (3beta-hydroxylating); (gibberellin-20),2-oxoglutarate:oxygen oxidoreductase; R06336; gibberellin 3beta-dioxygenase
EC numbers: 1.14.11; 1.14.11.-; 1.14.11.15 (gibberellin 3beta-dioxygenase)
Source identifiers: KEGG R06336, MetaCyc RXN1F-165, ModelSEED rxn04209
MetaNetX MNXR149507
